N-hydroxyhomomethionine (cpd24141) in ModelSEED biochemistry

formula C6H12NO3S, charge -1, mass 179.0; SMILES CSCCC[C@H](NO)C(=O)[O-]; InChIKey ICWHQHNAQWNMTM-YFKPBYRVSA-M

MetaCyc CPD-14043

Formed in:
- NADPH + O2 + Homomethionine => H2O + NADP + N-hydroxyhomomethionine (rxn23316, EC 1.14.13.-)
- O2 + Homomethionine + Reduced flavin <=> H2O + 2 H+ + Flavin + N-hydroxyhomomethionine (rxn43173)
Consumed in:
- NADPH + O2 + H+ + N-hydroxyhomomethionine => H2O + NADP + N,N-dihydroxyhomomethionine (rxn23317, EC 1.14.13.-)
- O2 + Reduced flavin + N-hydroxyhomomethionine <=> H2O + H+ + Flavin + N,N-dihydroxyhomomethionine (rxn40992)